Relations of Homo sapiens COLEC12 in Comparative Toxicogenomics Database, through Pathway Commons
Pathway Commons computed the links between genes from records about chemicals. Many just mean that two genes share a chemical or a treatment in the cited papers.

COLEC12 has its expression controlled by NOG [PMID 27188386].
COLEC12 is affected by 17beta-estradiol [PMID 19619570, 31614463]; 2,2',5,5'-tetrachlorobiphenyl [PMID 36804509]; 2,3,7,8-tetrachlorodibenzodioxine [PMID 19619570, 20106945, 21632981]; 4,4'-sulfonyldiphenol [PMID 25912373]; 8-Br-cAMP [PMID 22079614]; S-(1,2-dichlorovinyl)-L-cysteine [PMID 33725128]; Selenium [PMID 21481475]; Silver [PMID 22342292]; all-trans-retinoic acid [PMID 21934132, 23724009]; azathioprine [PMID 19192274]; belinostat [PMID 26272509]; benzo[a]pyrene [PMID 19770486, 20064835, 20106945, 21632981, 22228805, 22316170 and 3 more]; beta-naphthoflavone [PMID 19737606]; butanal [PMID 26079696]; cadmium atom [PMID 21481475]; cadmium dichloride [PMID 25596134]; calcitriol [PMID 16002434, 21592394]; choline [PMID 17616785]; cytarabine [PMID 21198554]; dorsomorphin [PMID 27188386]; doxorubicin [PMID 29803840]; entinostat [PMID 26272509]; formaldehyde [PMID 28937961]; fullerene [PMID 22342292]; lead(0) [PMID 19921347].
COLEC12 is affected by methotrexate [PMID 17400583]; methylmercury chloride [PMID 23103053, 23179753, 28001369]; mono(2-ethylhexyl) phthalate [PMID 36695872]; panobinostat [PMID 26272509, 27188386]; paracetamol [PMID 22230336]; phenylmercury acetate [PMID 26272509, 27188386]; piroxicam [PMID 19192274]; propanal [PMID 26079696]; quercetin [PMID 21632981]; rofecoxib [PMID 17070997]; silicon dioxide [PMID 23806026]; sodium aurothiomalate [PMID 19192274]; sunitinib [PMID 31533062]; testosterone [PMID 21592394]; trichostatin A [PMID 24935251, 26272509, 27188386]; tungsten molecular entity [PMID 28666766]; valproic acid [PMID 23179753, 24383497, 24896083, 24935251, 26272509, 27188386 and 1 more]; vorinostat [PMID 26272509, 27188386].